Reaction: CMP (MNXM1103302) + (Gal)3 (Glc)1 (GlcNAc)1 (Cer)1 (MNXM727517) = Lc4Cer (MNXM1103928) + CMP-N-acetyl-beta-neuraminate (MNXM1103953)
Not balanced or not checked.

The same reaction in each source database:
- BiGG: H+ + CMP C9H12N3O8P + (Gal)3 (Glc)1 (GlcNAc)1 (Cer)1 = CMP-N-acetylneuraminate + Lc4Cer

Names: ST3 beta-galactoside alpha-2,3-sialyltransferase 3

Source identifiers: BiGG ST3GAL31g
MetaNetX MNXR104549
